Hydroxyl Radical
Mus musculus, Comparative Toxicogenomics Database, MeSH D017665

Interactions in context:
- Dimethyl Sulfoxide inhibits the reaction [[POR protein results in increased metabolism of Diquat] which results in increased abundance of Hydroxyl Radical] (PMID 21215309)
- diphenyleneiodonium inhibits the reaction [[POR protein results in increased metabolism of Diquat] which results in increased abundance of Hydroxyl Radical] (PMID 21215309)
- [POR protein results in increased metabolism of Diquat] which results in increased abundance of Hydroxyl Radical (PMID 21215309)

Effects on cell and tissue processes:
- [lead acetate results in increased abundance of Hydroxyl Radical] which results in increased positive regulation of cell death, in Erythrocytes (PMID 22033380)
- [4-nitrophenol results in increased positive regulation of reactive oxygen species biosynthetic process] which results in increased abundance of Hydroxyl Radical, in Testis (PMID 23997041)
- Quercetin inhibits the reaction [[4-nitrophenol results in increased positive regulation of reactive oxygen species biosynthetic process] which results in increased abundance of Hydroxyl Radical], in Testis (PMID 23997041)
- [titanium dioxide results in increased positive regulation of reactive oxygen species biosynthetic process] which results in increased abundance of Hydroxyl Radical, in Epidermal Cells, Cell Line (PMID 34730869)
- [Acrylamide results in increased reactive oxygen species biosynthetic process] which results in increased abundance of Hydroxyl Radical, in Leydig Cells, Cell Line (PMID 31081568)
- Curcumin inhibits the reaction [[Acrylamide results in increased reactive oxygen species biosynthetic process] which results in increased abundance of Hydroxyl Radical], in Leydig Cells, Cell Line (PMID 31081568)
- [Chlorpyrifos affects reactive oxygen species metabolic process] which results in increased abundance of Hydroxyl Radical, in B-Lymphocytes (PMID 32120800)
- [Malathion affects reactive oxygen species metabolic process] which results in increased abundance of Hydroxyl Radical, in T-Lymphocytes (PMID 32120800)
- Plant Extracts inhibits the reaction [[Chlorpyrifos affects reactive oxygen species metabolic process] which results in increased abundance of Hydroxyl Radical], in B-Lymphocytes (PMID 32120800)
- Plant Extracts inhibits the reaction [[Malathion affects reactive oxygen species metabolic process] which results in increased abundance of Hydroxyl Radical], in T-Lymphocytes (PMID 32120800)
- Polyphenols inhibits the reaction [[Chlorpyrifos affects reactive oxygen species metabolic process] which results in increased abundance of Hydroxyl Radical], in B-Lymphocytes (PMID 32120800)
- Polyphenols inhibits the reaction [[Malathion affects reactive oxygen species metabolic process] which results in increased abundance of Hydroxyl Radical], in T-Lymphocytes (PMID 32120800)
- [[sodium arsenite results in increased abundance of Arsenic] which affects reactive oxygen species metabolic process] which results in increased abundance of Hydroxyl Radical, in Leydig Cells, Cell Line (PMID 35714946)
- [[sodium arsenite results in increased abundance of Arsenic] which affects reactive oxygen species metabolic process] which results in increased abundance of Hydroxyl Radical, in Sertoli Cells, Cell Line (PMID 35714946)
- [Sodium Fluoride results in increased abundance of Fluorides] promotes the reaction [[[sodium arsenite results in increased abundance of Arsenic] which affects reactive oxygen species metabolic process] which results in increased abundance of Hydroxyl Radical], in Leydig Cells, Cell Line (PMID 35714946)
- [[Sodium Fluoride results in increased abundance of Fluorides] which affects reactive oxygen species metabolic process] which results in increased abundance of Hydroxyl Radical, in Sertoli Cells, Cell Line (PMID 35714946)
